methoxyfenozide
Neocaridina davidi, Comparative Toxicogenomics Database, MeSH C406712

Interactions in context:
- methoxyfenozide binds to and results in decreased activity of ECR protein (PMID 31549662)
- methoxyfenozide inhibits the reaction [20-hydroxylecdysone binds to and results in increased activity of ECR protein] (PMID 31549662)
- methoxyfenozide inhibits the reaction [ponasterone A binds to and results in increased activity of ECR protein] (PMID 31549662)
